Organism: Homo sapiens
Source: GPCRdb, subfamily

Members (5):
- DRD1, DRD2, DRD3, DRD4, DRD5

Category: Dopamine receptors